STEAP3
Organism: Homo sapiens

Complexes listed under this subunit:
- STEAP3 x2 [PDB; PDB:2vq3, PDB:2vns]